A KEGG ortholog group

This ortholog is type III secretion protein I.
KEGG ortholog K04053
Symbol: yscI, sctI

[Genes in model organisms]
Pseudomonas aeruginosa PAO1: pscI
